UDP-N-acetyl-alpha-D-glucosamine biosynthesis in Haemophilus influenzae (strain PittEE)

Class: Nucleotide-sugar biosynthesis

Sub-pathway: N-acetyl-alpha-D-glucosamine 1-phosphate from alpha-D-glucosamine 6-phosphate (route II)
Step 2 of 2: Bifunctional protein GlmU, gene glmU (CGSHiEE_09010), UniProt A5UE94, EC 2.7.7.23, 2.3.1.157
  alpha-D-glucosamine 1-phosphate + acetyl-CoA = N-acetyl-alpha-D-glucosamine 1-phosphate + CoA + H(+) [RHEA:13725]
  N-acetyl-alpha-D-glucosamine 1-phosphate + UTP + H(+) = UDP-N-acetyl-alpha-D-glucosamine + diphosphate [RHEA:13509]
  Cofactors: Mg(2+)
  Location: Cytoplasm
  Function: Catalyzes the last two sequential reactions in the de novo biosynthetic pathway for UDP-N-acetylglucosamine (UDP-GlcNAc). The C-terminal domain catalyzes the transfer of acetyl group from acetyl coenzyme A to glucosamine-1-phosphate (GlcN-1-P) to produce N-acetylglucosamine-1-phosphate (GlcNAc-1-P), which is converted into UDP-GlcNAc by the transfer of uridine 5-monophosphate (from uridine 5-triphosphate), a reaction catalyzed by the N-terminal domain.
  Evidence for the pathway: by sequence model

Sub-pathway: UDP-N-acetyl-alpha-D-glucosamine from N-acetyl-alpha-D-glucosamine 1-phosphate
Step 1 of 1: Bifunctional protein GlmU, gene glmU (CGSHiEE_09010), UniProt A5UE94, EC 2.7.7.23, 2.3.1.157
  alpha-D-glucosamine 1-phosphate + acetyl-CoA = N-acetyl-alpha-D-glucosamine 1-phosphate + CoA + H(+) [RHEA:13725]
  N-acetyl-alpha-D-glucosamine 1-phosphate + UTP + H(+) = UDP-N-acetyl-alpha-D-glucosamine + diphosphate [RHEA:13509]
  Cofactors: Mg(2+)
  Location: Cytoplasm
  Evidence for the pathway: by sequence model
